RNASE6 (ribonuclease, RNase A family, k6)
Signalling relations curated in SPIKE. Organism: Homo sapiens.

Interacts with: ARR3 (IP) [PMID 16169070]